Kinetic measurements of one enzymatic reaction
Starmerella bombicola: long-chain fatty acid omega-monooxygenase (EC 1.14.14.80), cyp52M1 (B8QHP1). Source: Expression and characterization of CYP52 genes involved in the biosynthesis of sophorolipid and alkane metabolism from Starmerella bombicola (PMID 24242247).
  - forward direction

Reaction: H+ + NADPH + O2 + Linoleate <-> H2O + NADP+ + 18-Hydroxylinoleic acid (SABIO-RK)